Regulon: GntR regulon
Species: Pseudomonas fluorescens Pf-5
Database: RegPrecise 3
Biological process: Gluconate utilization
Effector: Gluconate
Regulator family: LacI
Regulator locus tag: PFL_4581
Regulog: GntR - Pseudomonadaceae
Regulator type: Transcription factor
Regulation mode: repressor
Size: 3 genes in 3 operons
Method: comparative genomics reconstruction; positions are relative to the first gene's start codon

Regulated operons:
Operon gntT
  Site: AAAAGGTAGCGCTATCCCAC at -72 (score 5.5)
  gntT (PFL_4579): High-affinity H+/gluconate symporter
Operon gntR
  Sites: CGCAGACAGCGCTACCTTCG at -201 (score 5.5); TCAGGACAGCGCTACCTTAG at -50 (score 5.6)
  gntR (PFL_4581): Gluconate utilization transcriptional regulator GntR, LacI family
Operon gntK
  Sites: CTAAGGTAGCGCTGTCCTGA at -185 (score 5.6); CGAAGGTAGCGCTGTCTGCG at -34 (score 5.5)
  gntK (PFL_4580): Thermoresistant gluconokinase (EC 2.7.1.12)
